MNXR155701: Dodecaprenyl-diphosphatereductase

Reaction: Dodecaprenyldiphosphate (MNXM1092823) + NADPH (MNXM738702) = Dolichol(12subunits)diphosphate (MNXM1092913) + NADP(+) (MNXM5)
Not balanced or not checked.

The same reaction in each source database:
- BiGG DDPDPRD (Dodecaprenyl-diphosphatereductase): Nicotinamide adenine dinucleotide phosphate + Dolichol(12subunits)diphosphate = H+ + Nicotinamide adenine dinucleotide phosphate - reduced + Dodecaprenyldiphosphate
